acetyl-CoA:polysialic-acid O-acetyltransferase
KEGG reaction R04484

Equation
Acetyl-CoA + alpha-2,8-Linked polymer of sialic acid <=> CoA + Polysialic acid acetylated at O-7

Compounds
* CoA (C00010, C21H36N7O16P3S)
* Acetyl-CoA (C00024, C23H38N7O17P3S)
* alpha-2,8-Linked polymer of sialic acid (C04466, (C10H14NO8R)n)
* Polysialic acid acetylated at O-7 (C04505, (C12H16NO9R)n)

Substrate-product pairs
* CoA / Acetyl-CoA (RC00004)
* alpha-2,8-Linked polymer of sialic acid / Polysialic acid acetylated at O-7 (RC00037)

Enzymes
* polysialic-acid O-acetyltransferase (EC 2.3.1.136)

Cross-references
* RHEA: 11607
